siderophore biosynthesis in Escherichia coli ED1a
Subsystem of iECED1_1282, a genome-scale metabolic model of Escherichia coli ED1a. It holds 1 reaction and 1 gene.

1. Salicylate synthase (SALSYN), EC 4.2.99.21
   Isochorismate → Pyruvate + Salicylate  (cytosol)
   Genes: irp
   Rhea 27875, 27876; KEGG R06602; MetaNetX MNXR104269